Organism: Homo sapiens

Regulation collected from pathway and interaction resources:
ANAPC5 (Anaphase-promoting complex subunit 5) activates [this gene product] [CancerCellMap, HINT, NetPath, Wang; PMID 10500174, 12956947, 26083744, 27120157, 27259151, 27509861, 27522463, 31455778, 32307883, 33789095, 33961781, 35271311, 37735619]
ANAPC2 (Anaphase-promoting complex subunit 2) activates [this gene product] [CancerCellMap, HINT, NetPath, Wang; PMID 10500174, 12956947, 26083744, 27120157, 27259151, 27509861, 27522463, 31455778, 32307883, 33789095, 35271311, 37735619]
ANAPC1 (Anaphase-promoting complex subunit 1) activates [this gene product] [CancerCellMap, HINT, NetPath, Wang; PMID 10500174, 12956947, 26083744, 27120157, 27509861, 31455778, 32307883, 33789095, 35271311, 37735619]
CDC27 (Cell division cycle protein 27 homolog) activates [this gene product] [CancerCellMap, HINT, IntAct, NetPath, Wang; PMID 10500174, 12956947, 20360068, 21241890, 25383541, 26083744, 26496610, 32152539, 35271311]
CDK1 (Cyclin-dependent kinase 1) activates [this gene product] [ACSN, HPRD, PhosphoSite, Wang, iPTMnet, phosphoELM; PMID 12124778, 15279786, 15917306, 17303408, 17660363, 18590585, 19652693, 7575488, 14657031]
FBXO5 (F-box only protein 5) inhibits [this gene product] [ACSN, HINT; PMID 15279786, 17303408, 17660363, 18590585, 7575488, 16921029, 26083744, 33961781, 35271311]
CDC20 (Cell division cycle protein 20 homolog) activates [this gene product] [HINT, IntAct, Wang; PMID 23007648, 23288039, 25383541, 27509861, 32152539, 32307883, 35271311]
ANAPC11 (Anaphase-promoting complex subunit 11) activates [this gene product] [HINT, Wang; PMID 12956947, 26083744, 27120157, 32307883, 33789095, 35271311]
BUB1B (Mitotic checkpoint serine/threonine-protein kinase BUB1 beta) inhibits [this gene product] [HINT, Wang; PMID 23288039, 25383541, 27509861, 32307883, 33961781, 35271311]
CDC14A (Dual specificity protein phosphatase CDC14A) inhibits [this gene product] [ACSN, Wang; PMID 15279786, 17303408, 17660363, 18590585, 20144767, 7575488]
CDC16 (Cell division cycle protein 16 homolog) activates [this gene product] [CancerCellMap, HINT, NetPath, Wang; PMID 10500174, 12956947, 26083744, 26496610, 33961781, 35271311]
FZR1 (Fizzy-related protein homolog) activates [this gene product] [CancerCellMap, HINT, NetPath, Wang; PMID 10500174, 12956947, 26083744, 33961781, 35271311]
MAD2L1 (Mitotic spindle assembly checkpoint protein MAD2A) inhibits [this gene product] [HINT, Wang; PMID 23288039, 25383541, 32152539, 33961781, 35271311]
PLK1 (Serine/threonine-protein kinase PLK1) activates [this gene product] [ACSN, HPRD, PhosphoNetworks, PhosphoSite, Wang, iPTMnet, phosphoELM; PMID 18931676, 19270156, 19622404, 19686080, 14657031]
ANAPC7 (Anaphase-promoting complex subunit 7) activates [this gene product] [HINT, NetPath, Wang; PMID 23288039, 26083744, 35271311, 10500174]
CDC23 (Cell division cycle protein 23 homolog) activates [this gene product] [CancerCellMap, HINT, NetPath, Wang; PMID 10500174, 26083744, 26496610, 35271311]
ANAPC10 (Anaphase-promoting complex subunit 10) activates [this gene product] [CancerCellMap, HINT, NetPath, Wang; PMID 10500174, 26083744, 35271311]
ANAPC13 (Anaphase-promoting complex subunit 13) activates [this gene product] [HINT, Wang; PMID 26083744, 33961781, 35271311]
CDC26 (Anaphase-promoting complex subunit CDC26) activates [this gene product] [HINT, Wang; PMID 26083744, 33961781, 35271311]
BUB3 (Mitotic checkpoint protein BUB3) inhibits [this gene product] [HINT, Wang; PMID 23288039, 35271311]
CCNB1 (G2/mitotic-specific cyclin-B1) activates [this gene product] [HINT, Wang; PMID 20080579, 22193957]
Signalling regulators without a cited paper, each activates [this gene product]: ADRM1, CDC14B, CHP1, CHP2, HSPB1, IDE, PAAF1, POMP, PPP3CA, PPP3CB, PPP3CC, PPP3R1, PPP3R2, PSMA1, PSMA2, PSMA3, PSMA4, PSMA5, PSMA6, PSMA7, PSMA8, PSMB1, PSMB10, PSMB11, PSMB2, PSMB3, PSMB4, PSMB5, PSMB6, PSMB7, PSMB8, PSMB9, PSMC1, PSMC2, PSMC3, PSMC4, PSMC5, PSMC6, PSMD1, PSMD10, PSMD11, PSMD12, PSMD13, PSMD14, PSMD2, PSMD3, PSMD4, PSMD5, PSMD6, PSMD7, PSMD8, PSMD9, PSME1, PSME2, PSME3, PSME4, PSMF1, RAD23B, SEM1, SLC10A2, TRIP12, UBE3A, UBE3C, UBQLN1, UBR1, UBXN1, UCHL5 [Wang]
Signalling regulators without a cited paper, each inhibits [this gene product]: CCNE1, CCNE2, CDK2, MAD2L2 [Wang]
AR (Androgen receptor) regulates transcription of [this gene product] [HTRIdb; PMID 20610535]
YBX1 (Y-box-binding protein 1) represses transcription of [this gene product] [TRRUST, DoRothEA confidence D; PMID 20596676]
Phosphorylation at Ser779 by CDK1 [HPRD, KEA, PhosphoSite, phosphoELM; PMID 14657031]; PLK1 [HPRD, KEA, PhosphoSite, phosphoELM; PMID 14657031]
Binding partners, no direction known: [this gene product] [CancerCellMap, NetPath; PMID 10500174]; KIF18A [HINT, IntAct; PMID 23288039, 35271311]; NEK2 [HINT, IntAct; PMID 23288039, 32307883, 35271311]; UBE2S [HINT, Wang; PMID 25306923, 37735619]

Intercellular roles and location: intracellular
NetPath pathways: Transforming growth factor beta (TGF-beta) receptor

Target: ANAPC4
Identifier: Q9UJX5
Protein name: Anaphase-promoting complex subunit 4